EC 2.7.7.7: DNA-directed DNA polymerase (BRENDA) (part 26 of 26)
Reaction: a 2'-deoxyribonucleoside 5'-triphosphate + DNAn = diphosphate + DNAn+1

Protein in Thermococcus gammatolerans DSM 15229: dp1 (C5A317) [Zhang 2020]
Natural substrates and products in Thermococcus gammatolerans DSM 15229: a 2'-deoxyribonucleoside 5'-triphosphate + DNAn -> diphosphate + DNAn+1 [Zhang 2020]
Substrates and products in Thermococcus gammatolerans DSM 15229: a 2'-deoxyribonucleoside 5'-triphosphate + DNAn -> diphosphate + DNAn+1 (the enzyme is able to efficiently bypass uracil in DNA. The enzyme is halted by an AP site in DNA. Tga PolB extends the mismatched ends with reduced efficiencies. It possesses 3'-5' exonuclease activity. The enzyme can efficiently bind to ssDNA and primed DNA, and has a marked preference for primed DNA) [Zhang 2020]

Protein in Mycolicibacterium smegmatis ATCC 700084: polA (A0QYZ2) [Ghosh 2020]
Natural substrates and products in Mycolicibacterium smegmatis ATCC 700084: a 2'-deoxyribonucleoside 5'-triphosphate + DNAn -> diphosphate + DNAn+1 [Ghosh 2020]
Substrates and products in Mycolicibacterium smegmatis ATCC 700084: a 2'-deoxyribonucleoside 5'-triphosphate + DNAn -> diphosphate + DNAn+1 (Pol1 has flap endonuclease activity on the flap RNA strand of an RNA:DNA hybrid duplex as well as reverse transcriptase activity on a DNA-primed RNA template) [Ghosh 2020]

Protein in Thermus aquaticus INValphaF': Escherichia coli transformed with the pTaq plasmid containing the Taq gene expressed under control of the tac promoter [Pluthero 1993]
Natural substrates and products in Thermus aquaticus INValphaF': deoxynucleoside triphosphate + DNAn -> diphosphate + DNAn+1 [Pluthero 1993]

Protein in Thermus aquaticus YT1: studied in [Campos 1992]
Natural substrates and products in Thermus aquaticus YT1: deoxynucleoside triphosphate + DNAn -> diphosphate + DNAn+1 [Campos 1992]

Protein in Chlamydia pneumoniae AR39: studied in [Liu 2006a]
Substrates and products in Chlamydia pneumoniae AR39: deoxynucleoside triphosphate + DNAn -> diphosphate + DNAn+1 (no detectable 3' exonuclease activity. CpDNApolI-dependent DNA synthesis is performed using DNA templates carrying different lesions. DNAs containing 2'-deoxyuridine (dU), 2'-deoxyinosine (dI) or 2'-deoxy-8-oxo-guanosine (8-oxo-dG) serve as templates as effectively as unmodified DNAs for CpDNApolI. Furthermore, the CpDNApolI can bypass natural apurinic/apyrimidinic sites (AP sites), deoxyribose (dR), and synthetic AP site tetrahydrofuran (THF). CpDNApolI can incorporate any dNMPs opposite both of deoxyribose and tetrahydrofuran with the preference to dAMP-residue. CpDNApolI preferentially extends primer with 3'-dAMP opposite deoxyribose during DNA synthesis, however all four primers with various 3'-end nucleosides (dA, dT, dC, and dG) opposite THF can be extended by CpDNApolI. Efficiently bypassing of AP sites by CpDNApolI is hypothetically attributed to lack of 3' exonuclease activity) [Liu 2006a]

Protein in Escherichia coli JH39: studied in [Pohlhaus 2008]
Natural substrates and products in Escherichia coli JH39: deoxynucleoside triphosphate + DNAn -> diphosphate + DNAn+1 [Pohlhaus 2008]

Protein in Deinococcus radiodurans R1 / ATCC 13939 / DSM 20539: studied in [Khairnar 2009]
Substrates and products in Deinococcus radiodurans R1 / ATCC 13939 / DSM 20539: deoxynucleoside triphosphate + DNAn -> diphosphate + DNAn+1 (the enzyme shows deoxynucleotide transferase activity, short patch DNA synthesis activity on heteropolymeric DNA substrate, 5'-deoxyribose phosphate lyase activity and base excision repair function in vitro) [Khairnar 2009]

Protein in Saccharomyces cerevisiae BY4742: POL1 (P13382) (gene MIP1 encoding DNA pol gamma, and gene POL1 encoding DNA polymerase alpha catalytic subunit A) [Lasserre 2013]
Natural substrates and products in Saccharomyces cerevisiae BY4742: deoxynucleoside triphosphate + DNAn -> diphosphate + DNAn+1 [Lasserre 2013]

Protein in Thermococcus pacificus DSM 10394: studied in [Lee 2010b]
Substrates and products in Thermococcus pacificus DSM 10394: deoxynucleoside triphosphate + DNAn -> diphosphate + DNAn+1 [Lee 2010b]

Protein in Thermococcus waiotapuensis DSM 12768: H9CW54 [Cho 2012]
Substrates and products in Thermococcus waiotapuensis DSM 12768: the enzyme also posseses 3'->5' exonuclease activity [Cho 2012]

Protein in Pyrococcus abyssi Orsay: studied in [Dietrich 2002]
Substrates and products in Pyrococcus abyssi Orsay: deoxynucleoside triphosphate + DNAn -> diphosphate + DNAn+1 (PCR performance and fidelity parameters are highest in the presence of 20 mM Tris-HCl, pH 9.0, 1.5 mM MgSO4, 25 mM KCl, 10 mM (NH4)2SO4 and 40 microM of each dNTP. Under these conditions, the error rate is 0.66.10(-6) mutations/nucleotide/duplication) [Dietrich 2002]

Protein in Pyrococcus abyssi GE5 / CNCM I-1302 / DSM 25543: studied in [Rouillon 2007]
Substrates and products in Pyrococcus abyssi GE5 / CNCM I-1302 / DSM 25543: DNA polymerase switching mechanism by which PabPol B displaces PabPol D from proliferating cell nuclear antigen on the DNA duplex [Rouillon 2007]

Protein in Desulfurococcus sp.: pol (Q7SIG7) [Zhao 1999]
Crystal structure in Desulfurococcus sp.: vapor diffusion at 20°C, crystal structure of is determined at 2.4 A resolution [Zhao 1999]

Protein in Saccharolobus solfataricus ATCC 35092: dbh (Q97W02) [Raper 2016, An 2020]
Substrates and products in Saccharolobus solfataricus ATCC 35092: a 2'-deoxyribonucleoside 5'-triphosphate + DNAn -> diphosphate + DNAn+1 (the complex DNA binding mechanism of a Y-family DNA polymerase involves aspects of both induced-fit and conformational selection mechanisms. Intradomain protein motions are observed throughout nucleotide binding and incorporation, some of which may kinetically limit the rate of correct nucleotide incorporation) [Raper 2016]

Protein in Saccharomyces cerevisiae YJM789: A6ZZ16 [Xue 2016]
Natural substrates and products in Saccharomyces cerevisiae YJM789: a 2'-deoxyribonucleoside 5'-triphosphate + DNAn -> diphosphate + DNAn+1 (the catalytic core of yeast DNA polymerase eta prefers to incorporate dCTP opposite 7,8-dihydro-8-oxo-2'-deoxyguanosine (damage produced by reactive oxygen species in DNA). dCTP incorporation is slower than the dissociation of the polymerase from DNA. 57% of the extension products beyond the 7,8-dihydro-8-oxo-2'-deoxyguanosine are the products corresponding to the correct incorporation (C) and 43% corresponding to dATP misincorporation) [Xue 2016]

Protein in Bacillus subtilis 168: polX (P94544) [Burke 2018]
Substrates and products in Bacillus subtilis 168: a 2'-deoxyribonucleoside 5'-triphosphate + DNAn -> diphosphate + DNAn+1 [Burke 2018]

Protein in Thermus sp. Z05: studied in [Schoenbrunner 2006]

Variants in mutant of Pol beta has a facilitated subdomain-reopening step. Rate of single-nucleotide incorporation catalyzed by R258A is identical to that of wild-type: R258A [Bakhtina 2007]

Variants in unnamed organism: Rattus norvegicus [Bakhtina 2007]

Protein in Geobacillus kaue NB: polA (B6E9X1) (isolated from hot springs in Gönen and Hisaralan, Turkey, gene polA) [Caglayan 2011]

Protein in Thermococcus celer DSM 2476: E9KLD9 [Kim 2011]

Protein in Sulfurisphaera ohwakuensis TA-1T: pol-alpha (O50607), Q9P9N1, Q9P9N2 [Iwai 2000]

Protein in Pyrococcus woesei DSM 3773: pol (P61876) [Ghasemi 2011]

Protein in Saccharomyces cerevisiae W303-1A: studied in [Netz 2012]

Protein in Pyrococcus sp. ES4: studied in [Summit 1998]

Protein in Ignicoccus hospitalis DSM 18386: Igni_0062 (A8A8J4) [Seo 2014]

Protein in Aeropyrum pernix DSM 11879: polB (O93746) [Daimon 2002]

Protein in Desulfurococcus sp. Tok: pol (Q7SIG7) [Zhao 1999]

Protein in Kluyveromyces marxianus DMKU3-1042: W0TAY7 [Ripley 2020]

Protein in Saccharomyces arboricola H-6: SU7_2747 (J8LJI8) [Ripley 2020]

Protein in Thermococcus barophilus Ch5: pol (A0A0S1XDG0) [Kwon 2016]

Protein in Thermococcus kodakarensis ATCC BAA-9180: pol (P77933) [Yamashita 2017]

References:
[Pluthero 1993] Pluthero, F.G. Rapid purification of high-activity Taq DNA polymerase (1993), Nucleic Acids Res., 21, 4850-4851.
[Campos 1992] Campos, L.R.; Suarez, M.; Vazquez, A.; de la Fuente, R.; Herrera, L. Molecular cloning of the gene, expression in E. coli and purification of the Thermus aquaticus DNA polymerase I (1992), Acta Biotechnol., 12, 155-159.
[Liu 2006a] Liu, X.; Hou, J.; Liu, J. Chlamydial DNA polymerase I can bypass lesions in vitro (2006), Biochem. Biophys. Res. Commun., 345, 1083-1091.
[Schoenbrunner 2006] Schoenbrunner, N.J.; Fiss, E.H.; Budker, O.; Stoffel, S.; Sigua, C.L.; Gelfand, D.H.; Myers, T.W. Chimeric thermostable DNA polymerases with reverse transcriptase and attenuated 3-5 exonuclease activity (2006), Biochemistry, 45, 12786-12795.
[Bakhtina 2007] Bakhtina, M.; Roettger, M.P.; Kumar, S.; Tsai, M.D. A unified kinetic mechanism applicable to multiple DNA polymerases (2007), Biochemistry, 46, 5463-5472.
[Pohlhaus 2008] Pohlhaus, J.R.; Long, D.T.; OReilly, E.; Kreuzer, K.N. The epsilon subunit of DNA polymerase III is involved in the nalidixic acid-induced SOS response in Escherichia coli (2008), J. Bacteriol., 190, 5239-5247.
[Khairnar 2009] Khairnar, N.P.; Misra, H.S. DNA polymerase X from Deinococcus radiodurans implicated in bacterial tolerance to DNA damage is characterized as a short patch base excision repair polymerase (2009), Microbiology, 155, 3005-3014.
[Caglayan 2011] Caglayan, M.; Bilgin, N. Cloning and sequence analysis of novel DNA polymerases from thermophilic Geobacillus species isolated from hot springs in Turkey: characterization of a DNA polymerase I from Geobacillus kaue strain NB (2011), Appl. Biochem. Biotechnol., 165, 1188-1200.
[Lasserre 2013] Lasserre, J.P.; Plissonneau, J.; Velours, C.; Bonneu, M.; Litvak, S.; Laquel, P.; Castroviejo, M. Biochemical, cellular and molecular identification of DNA polymerase alpha in yeast mitochondria (2013), Biochimie, 95, 759-771.
[Kim 2011] Kim, K.P.; Bae, H.; Kim, I.H.; Kwon, S.T. Cloning, expression, and PCR application of DNA polymerase from the hyperthermophilic archaeon, Thermococcus celer (2011), Biotechnol. Lett., 33, 339-346.
[Iwai 2000] Iwai, T.; Kurosawa, N.; Itoh, Y.H.; Kimura, N.; Horiuchi, T. Sequence analysis of three family B DNA polymerases from the thermoacidophilic crenarchaeon Sulfurisphaera ohwakuensis (2000), DNA Res., 7, 243-251.
[Lee 2010b] Lee, J.I.; Cho, S.S.; Kil, E.-J.; Kwon, S.-T. Characterization and PCR application of a thermostable DNA polymerase from Thermococcus pacificus (2010), Enzyme Microb. Technol., 47, 147-152.
[Cho 2012] Cho, S.S.; Kim, K.P.; Lee, K.K.; Youn, M.H.; Kwon, S.T. Characterization and PCR application of a new high-fidelity DNA polymerase from Thermococcus waiotapuensis (2012), Enzyme Microb. Technol., 51, 334-341.
[Dietrich 2002] Dietrich, J.; Schmitt, P.; Zieger, M.; Preve, B.; Rolland, J.L.; Chaabihi, H.; Gueguen, Y. PCR performance of the highly thermostable proof-reading B-type DNA polymerase from Pyrococcus abyssi (2002), FEMS Microbiol. Lett., 217, 89-94.
[Ghasemi 2011] Ghasemi, A.; Salmanian, A.H.; Sadeghifard, N.; Salarian, A.A.; Gholi, M.K. Cloning, expression and purification of Pwo polymerase from Pyrococcus woesei (2011), Iran. J. Microbiol., 3, 118-122.
[Rouillon 2007] Rouillon, C.; Henneke, G.; Flament, D.; Querellou, J.; Raffin, J.P. DNA polymerase switching on homotrimeric PCNA at the replication fork of the euryarchaea Pyrococcus abyssi (2007), J. Mol. Biol., 369, 343-355.
[Netz 2012] Netz, D.J.; Stith, C.M.; Stuempfig, M.; Koepf, G.; Vogel, D.; Genau, H.M.; Stodola, J.L.; Lill, R.; Burgers, P.M.; Pierik, A.J. Eukaryotic DNA polymerases require an iron-sulfur cluster for the formation of active complexes (2012), Nat. Chem. Biol., 8, 125-132.
[Summit 1998] Summit, M.; Scott, B.; Nielson, K.; Mathur, E.; Baross, J. Pressure enhances thermal stability of DNA polymerase from three thermophilic organisms (1998), Extremophiles, 2, 339-345.
[Seo 2014] Seo, K.J.; Cho, S.S.; Ppyun, H.W.; Youn, M.H.; Kim, S.H.; Seo, B.S.; Kwon, S.T. Characterization of a family B DNA polymerase from the hyperthermophilic crenarchaeon Ignicoccus hospitalis KIN4/I and its application to PCR (2014), Appl. Biochem. Biotechnol., 173, 108-120.
[Daimon 2002] Daimon, K.; Kawarabayasi, Y.; Kikuchi, H.; Sako, Y.; Ishino, Y. Three proliferating cell nuclear antigen-like proteins found in the hyperthermophilic archaeon Aeropyrum pernix: interactions with the two DNA polymerases (2002), J. Bacteriol., 184, 687-694.
[Zhao 1999] Zhao, Y.; Jeruzalmi, D.; Moarefi, I.; Leighton, L.; Lasken, R.; Kuriyan, J. Crystal structure of an archaebacterial DNA polymerase (1999), Structure, 7, 1189-1199.
[Raper 2016] Raper, A.T.; Suo, Z. Investigation of intradomain motions of a Y-family DNA polymerase during substrate binding and catalysis (2016), Biochemistry, 55, 5832-5844 .
[Xue 2016] Xue, Q.; Zhong, M.; Liu, B.; Tang, Y.; Wei, Z.; Guengerich, F.; Zhang, H. Kinetic analysis of bypass of 7,8-dihydro-8-oxo-2'-deoxyguanosine by the catalytic core of yeast DNA polymerase eta (2016), Biochimie, 121, 161-169 .
[An 2020] An, J.; Choi, J.; Hwang, D.; Park, J.; Pemble, C.W.; Duong, T.H.M.; Kim, K.R.; Ahn, H.; Chung, H.S.; Ahn, D.R. The crystal structure of a natural DNA polymerase complexed with mirror DNA (2020), Chem. Commun. (Camb.), 56, 2186-2189 .
[Ripley 2020] Ripley, B.M.; Reusch, D.T.; Washington, M.T. Yeast DNA polymerase eta possesses two PIP-like motifs that bind PCNA and Rad6-Rad18 with different specificities (2020), DNA Repair, 95, 102968 .
[Kwon 2016] Kwon, K.M.; Kang, S.G.; Sokolova, T.G.; Cho, S.S.; Kim, Y.J.; Kim, C.H.; Kwon, S.T. Characterization of a family B DNA polymerase from Thermococcus barophilus Ch5 and its application for long and accurate PCR (2016), Enzyme Microb. Technol., 86, 117-126 .
[Zhang 2020] Zhang, L.; Jiang, D.; Shi, H.; Wu, M.; Gan, Q.; Yang, Z.; Oger, P. Characterization and application of a family B DNA polymerase from the hyperthermophilic and radioresistant euryarchaeon Thermococcus gammatolerans (2020), Int. J. Biol. Macromol., 156, 217-224 .
[Yamashita 2017] Yamashita, M.; Xu, J.; Morokuma, D.; Hirata, K.; Hino, M.; Mon, H.; Takahashi, M.; Hamdan, S.; Sakashita, K.; Iiyama, K.; Banno, Y.; Kusakabe, T.; Lee, J. Characterization of recombinant Thermococcus kodakaraensis (KOD) DNA polymerases produced using silkworm-baculovirus expression vector system (2017), Mol. Biotechnol., 59, 221-233 .
[Ghosh 2020] Ghosh, S.; Goldgur, Y.; Shuman, S. Mycobacterial DNA polymerase I activities and crystal structures of the POL domain as apoenzyme and in complex with a DNA primer-template and of the full-length FEN/EXO-POL enzyme (2020), Nucleic Acids Res., 48, 3165-3180 .
[Burke 2018] Burke, C.R.; Luptak, A. DNA synthesis from diphosphate substrates by DNA polymerases (2018), Proc. Natl. Acad. Sci. USA, 115, 980-985 .